mir731 (ZFIN:ZDB-MIRNAG-090929-310)
GO-CAM causal activity model. Organism: Danio rerio.

Annotated activities:
- dre-mir-731 acts causally upstream of or within positive regulation of apoptotic process [PMID 26265472]
- dre-mir-731 acts causally upstream of or within miRNA-mediated post-transcriptional gene silencing [PMID 26265472]
- dre-mir-731 acts causally upstream of or within negative regulation of cell population proliferation [PMID 26265472]